Relations of Homo sapiens SNORA70 in Comparative Toxicogenomics Database, through Pathway Commons

SNORA70 is affected by 17beta-estradiol [PMID 31614463]; 2-methylcholine [PMID 21179406]; Copper [PMID 24690739]; aflatoxin B1 [PMID 27153756]; bisphenol A [PMID 30903817]; cisplatin [PMID 27392435]; disulfiram [PMID 24690739]; doxorubicin [PMID 29803840]; melphalan [PMID 22363485]; temozolomide [PMID 31758290]; titanium dioxide [PMID 34973136]; versicolorin A [PMID 32106047].